Organism: Leptospira biflexa serovar Patoc (strain Patoc 1 / Ames)

Member: Bifunctional protein FolD, gene folD (LBF_1670), UniProt B0S8U6, EC 1.5.1.5, 3.5.4.9
  (6R)-5,10-methylene-5,6,7,8-tetrahydrofolate + NADP(+) = (6R)-5,10-methenyltetrahydrofolate + NADPH [RHEA:22812]
  (6R)-5,10-methenyltetrahydrofolate + H2O = (6R)-10-formyltetrahydrofolate + H(+) [RHEA:23700]
  Evidence for the pathway: by sequence model
Member: Serine hydroxymethyltransferase, gene glyA (LBF_0974), UniProt B0SEF8, EC 2.1.2.1
  (6R)-5,10-methylene-5,6,7,8-tetrahydrofolate + glycine + H2O = (6S)-5,6,7,8-tetrahydrofolate + L-serine [RHEA:15481]
  Cofactors: pyridoxal 5'-phosphate
  Location: Cytoplasm
  Function: Catalyzes the reversible interconversion of serine and glycine with tetrahydrofolate (THF) serving as the one-carbon carrier. This reaction serves as the major source of one-carbon groups required for the biosynthesis of purines, thymidylate, methionine, and other important biomolecules. Also exhibits THF-independent aldolase activity toward beta-hydroxyamino acids, producing glycine and aldehydes, via a retro-aldol mechanism.
  Evidence for the pathway: by sequence model

Pathway: tetrahydrofolate interconversion (one-carbon metabolism) in Leptospira biflexa serovar Patoc (strain Patoc 1 / Ames).
